Pathway figure: Hypermutation of DPYD Deregulates Pyrimidine Metabolism and Promotes Malignant Progression
Paper: Hypermutation of DPYD Deregulates Pyrimidine Metabolism and Promotes Malignant Progression. Lauren Edwards, et al. Mol Cancer Res. ;14(2):196-206. PMC5024535, F6
Text mining of the figure suggests these Homo sapiens genes: DPYD, DPYS, UPB1, TYMP, DTYMK, TYMS, CDA, ITPA, POLB, DCK, NTS, DCTPP1

Caption: A) Gene expression signature is plotted onto pathway map of pyrimidine metabolism in metastatic melanoma (KEGG pathway ID:00240). On the left side enzymes DPYD, DPYS and UPB1 are responsible for pyrimidine degradation, in the center TYMP connects uracil derivatives, and at the right pyrimidine kinases DTYMK and CMPK, nucleoside diphosphate kinases NME, and polymerases POLD and POLR provide synthesis of DNA and RNA nucleic acids. B) Frequency of somatic mutations in pyrimidine enzymes is color coded from 0% in grey to 25% in purple in metastatic melanoma (). C) Impact of DPYD mutations on enzymes of pyrimidine metabolism is indicated by regulatory symbols and shading of enzyme boxes (red, plus) for enhancement and suppression (blue, minus) (). Somatic frequency of mutations, enhanced gene expression signature of patients with DPYD mutations are provided in . D) Pathway map shows separation and directionality of upregulated pyrimidine degradation (red, left) and nucleic acid synthesis (red, right) by down-regulated uracil and thymidine salvage (blue, center). Concerted dysregulation of metabolic enzymes at a pathway level contributes to bifurcation of pyrimidine metabolism. The systems biology maps depict metabolites as circles, reactions with their respective directionality as arrows, and enzymes as boxes. Enzymes of anabolic direction are shown above reactions and enzymes of catabolic direction below reactions. Staggered boxes indicate metabolic redundancy that multiple genes encode enzymes for the reaction.
